Organism: Escherichia coli (strain K12 / MC4100 / BW2952)

Sub-pathway: NAD(+) from deamido-NAD(+) (ammonia route)
Step 1 of 1: NH(3)-dependent NAD(+) synthetase, gene nadE (BWG_1553), UniProt C4ZZ96, EC 6.3.1.5
  deamido-NAD(+) + NH4(+) + ATP = AMP + diphosphate + NAD(+) + H(+) [RHEA:21188]
  Function: Catalyzes the ATP-dependent amidation of deamido-NAD to form NAD. Uses ammonia as a nitrogen source.
  Evidence for the pathway: by sequence model

Sub-pathway: nicotinate D-ribonucleotide from nicotinate
Step 1 of 1: Nicotinate phosphoribosyltransferase, gene pncB (BWG_0783), UniProt C4ZQ57, EC 6.3.4.21
  5-phospho-alpha-D-ribose 1-diphosphate + nicotinate + ATP + H2O = nicotinate beta-D-ribonucleotide + ADP + phosphate + diphosphate [RHEA:36163]
  Evidence for the pathway: by sequence model

Sub-pathway: quinolinate from iminoaspartate
Step 1 of 1: Quinolinate synthase, gene nadA (BWG_0602), UniProt C4ZXS1, EC 2.5.1.72
  iminosuccinate + dihydroxyacetone phosphate => quinolinate + phosphate + 2 H2O + H(+) [RHEA:25888]
  Cofactors: [4Fe-4S] cluster
  Location: Cytoplasm
  Evidence for the pathway: by sequence model

Pathway: NAD(+) biosynthesis (cofactor biosynthesis) in Escherichia coli (strain K12 / MC4100 / BW2952).
